MNXR204918: reaction in the MetaNetX namespace

Reaction: NADH + Lipoylprotein = Dihydrolipolprotein + NAD(+)
Not balanced or not checked.
Compounds:
- NADH (MNXM10; chebi:57945), C21H27N7O14P2, charge -2, SMILES NC(=O)C1=CN([C@@H]2O[C@H](COP(=O)([O-])OP(=O)([O-])OC[C@H]3O[C@@H](N4C=NC5=C4N=CN=C5N)[C@H](O)[C@@H]3O)[C@@H](O)[C@H]2O)C=CC1
- Lipoylprotein (MNXM1564022; vmhM:lpro), C8H14NOS2*, charge 0, SMILES [*]NC(=O)CCCCC1CCSS1
- Dihydrolipolprotein (MNXM1563954; vmhM:dhlpro), C8H16NOS2*, charge 0, SMILES [*]NC(=O)CCCCC(S)CCS
- NAD(+) (MNXM8; chebi:57540), C21H26N7O14P2, charge -1, SMILES NC(=O)C1=CC=C[N+]([C@@H]2O[C@H](COP(=O)([O-])OP(=O)([O-])OC[C@H]3O[C@@H](N4C=NC5=C4N=CN=C5N)[C@H](O)[C@@H]3O)[C@@H](O)[C@H]2O)=C1

The same reaction in each source database:
- VMH GCCc: Nicotinamide adenine dinucleotide + Dihydrolipolprotein => h + Nicotinamide adenine dinucleotide - reduced + Lipoylprotein
- VMH GCCcm: Nicotinamide adenine dinucleotide + Dihydrolipolprotein => h + Nicotinamide adenine dinucleotide - reduced + Lipoylprotein
